O-(1->4)-alpha-L-Dihydrostreptosyl-streptidine 6-phosphate + NDP-N-methyl-L-glucosamine <=> Dihydrostreptomycin 6-phosphate + NDP
KEGG reaction R06365

Equation
O-(1->4)-alpha-L-Dihydrostreptosyl-streptidine 6-phosphate + NDP-N-methyl-L-glucosamine <=> Dihydrostreptomycin 6-phosphate + NDP

Compounds
* NDP (C00454, C5H11O10P2R)
* Dihydrostreptomycin 6-phosphate (C01221, C21H42N7O15P)
* O-(1->4)-alpha-L-Dihydrostreptosyl-streptidine 6-phosphate (C04767, C14H29N6O11P)
* NDP-N-methyl-L-glucosamine (C06592, C12H24NO14P2R)

Substrate-product pairs
* NDP / NDP-N-methyl-L-glucosamine (RC00005)
* Dihydrostreptomycin 6-phosphate / O-(1->4)-alpha-L-Dihydrostreptosyl-streptidine 6-phosphate (RC00049)

Pathways
* Streptomycin biosynthesis (map00521)
* Metabolic pathways (map01100)
* Biosynthesis of secondary metabolites (map01110)
